MNXR162209: Phospholipase D (16:1(9Z)/14:0) (phosphatidylethanolamine)

Reaction: 1-9-hexadecenoyl-2-tetradecanoyl-sn-glycerol-3-phosphate + ethanolamine = Phosphatidylethanolamine(16:1(9Z)/14:0) + H2O
Not balanced or not checked.
Compounds:
- 1-9-hexadecenoyl-2-tetradecanoyl-sn-glycerol-3-phosphate (MNXM1093533; biggM:pa1619Z140)
- ethanolamine (MNXM218; chebi:57603), C2H8NO, charge 1, SMILES [NH3+]CCO
- Phosphatidylethanolamine(16:1(9Z)/14:0) (MNXM1093855; biggM:pe1619Z140)
- H2O (WATER; mnx:WATER), H2O, charge 0, SMILES [H]O[H]

The same reaction in each source database:
- BiGG PLDPE_HDE_MYRS_c (Phospholipase D (16:1(9Z)/14:0) (phosphatidylethanolamine)): Ethanolamine + H+ + 1-9-hexadecenoyl-2-tetradecanoyl-sn-glycerol-3-phosphate = H2O H2O + Phosphatidylethanolamine(16:1(9Z)/14:0)
